Tetrahydrofolate interconversion in Chelativorans sp. (strain BNC1)

Class: One-carbon metabolism

Member: Formate--tetrahydrofolate ligase, gene fhs (Meso_2204), UniProt Q11G79, EC 6.3.4.3
  (6S)-5,6,7,8-tetrahydrofolate + formate + ATP = (6R)-10-formyltetrahydrofolate + ADP + phosphate [RHEA:20221]
  Evidence for the pathway: by sequence model
Member: Bifunctional protein FolD, gene folD (Meso_0152), UniProt Q11M18, EC 1.5.1.5, 3.5.4.9
  (6R)-5,10-methylene-5,6,7,8-tetrahydrofolate + NADP(+) = (6R)-5,10-methenyltetrahydrofolate + NADPH [RHEA:22812]
  (6R)-5,10-methenyltetrahydrofolate + H2O = (6R)-10-formyltetrahydrofolate + H(+) [RHEA:23700]
  Evidence for the pathway: by sequence model
